Relations of Homo sapiens PTPRH in Comparative Toxicogenomics Database, through Pathway Commons
This database curates links between chemicals and genes. Its gene-to-gene pairs are inferred by rule, often only because both genes are linked to the same chemical, so the cited papers may not show a direct effect.

PTPRH has its expression controlled by ESR2 [PMID 14699072]; TGFB1 [PMID 30165855].
PTPRH is affected by 17beta-estradiol [PMID 20106945, 30165855, 31614463]; 2,3,7,8-tetrachlorodibenzodioxine [PMID 21632981]; 4,4'-sulfonyldiphenol [PMID 27685785]; Copper [PMID 20971185]; N(alpha)-methyl-L-tryptophan [PMID 31054353]; N-Nitrosopyrrolidine [PMID 32234424]; N-methyl-4-phenylpyridinium [PMID 24810058]; Zinc deficiency [PMID 18593933]; aflatoxin B1 [PMID 30157460]; all-trans-retinoic acid [PMID 23724009, 23830798]; aristolochic acid A [PMID 33212167]; benzo[a]pyrene [PMID 30157460]; benzo[e]pyrene [PMID 30157460]; bisphenol A [PMID 30903817]; butanal [PMID 26079696]; copper(II) sulfate [PMID 19549813]; cyclosporin A [PMID 20106945, 25562108, 27989131]; leflunomide [PMID 28988120]; methapyrilene [PMID 30157460]; niclosamide [PMID 36318118]; phenobarbital [PMID 19159669]; quercetin [PMID 21632981]; raloxifene hydrochloride [PMID 14699072]; silicon dioxide [PMID 25895662]; sodium arsenite [PMID 28595984, 34032870, 37682722].
PTPRH is affected by sunitinib [PMID 31533062]; tamoxifen [PMID 14699072]; thapsigargin [PMID 22378314]; triclosan [PMID 30510588]; tunicamycin [PMID 22378314]; urethane [PMID 28818685]; valproic acid [PMID 29154799].